1-deoxy-D-xylulose 5-phosphate biosynthesis in Synechococcus sp. (strain CC9902)

Class: Metabolic intermediate biosynthesis

Sub-pathway: 1-deoxy-D-xylulose 5-phosphate from D-glyceraldehyde 3-phosphate and pyruvate
Step 1 of 1: 1-deoxy-D-xylulose-5-phosphate synthase, gene dxs (Syncc9902_1069), UniProt Q3AXZ4, EC 2.2.1.7
  D-glyceraldehyde 3-phosphate + pyruvate + H(+) = 1-deoxy-D-xylulose 5-phosphate + CO2 [RHEA:12605]
  Cofactors: Mg(2+), thiamine diphosphate
  Function: Catalyzes the acyloin condensation reaction between C atoms 2 and 3 of pyruvate and glyceraldehyde 3-phosphate to yield 1-deoxy-D-xylulose-5-phosphate (DXP).
  Evidence for the pathway: by sequence model
